MNXR109538: R05390

Reaction: CO2 (MNXM13) + protoanemonin (MNXM6408) + chloride (MNXM735978) = H(+) (MNXM1) + 3-chloro-cis,cis-muconate (MNXM2186)
Mass and charge balanced.
Compounds:
- CO2 (MNXM13; chebi:16526), CO2, charge 0, SMILES O=C=O
- protoanemonin (MNXM6408; chebi:28906), C5H4O2, charge 0, SMILES C=C1C=CC(=O)O1
- chloride (MNXM735978; chebi:17996), Cl, charge -1, SMILES [Cl-]
- H(+) (MNXM1; mnx:PROTON), H, charge 1, SMILES [H+]
- 3-chloro-cis,cis-muconate (MNXM2186; chebi:17589), C6H3ClO4, charge -2, SMILES O=C([O-])/C=C\C(Cl)=C/C(=O)[O-]
EC numbers: 5.5.1.1 (muconate cycloisomerase)

The same reaction in each source database:
- KEGG R05390: 3-Chloro-cis,cis-muconate <=> Protoanemonin + Hydrochloric acid + CO2
- SABIO-RK 4996: 3-Chloro-cis,cis-muconate = CO2 + HCl + Protoanemonin
- ModelSEED rxn03691 (R05390): H+ + 3-Chloro-cis,cis-muconate = CO2 + Cl- + Protoanemonin
